# compound 14j [PMID: 27050842]
Type: synthetic organic

Targets:
Neuronal NOS [NOS1] (inhibitor, inhibition, selective; pKi 7.9; human; PMID 27050842)
Neuronal NOS [Nos1] (inhibitor, inhibition, selective; pKi 7.8; rat; PMID 27050842)